Glycerophospholipid metabolism in Enterococcus casseliflavus (Enterococcus flavescens)

Class: Membrane lipid metabolism

Member: Alpha-glycerophosphate oxidase, gene glpO, UniProt O86963, EC 1.1.3.21
  sn-glycerol 3-phosphate + O2 = dihydroxyacetone phosphate + H2O2 [RHEA:18369]
  Cofactors: FAD
  Location: Cytoplasm
